MNXR200270: reaction in the MetaNetX namespace

Reaction: malonyl-CoA + [CorL polyketide synthase] intermediate VIII + H(+) = CO2 + [CorL polyketide synthase] intermediate IX + CoA
Mass and charge balanced.

The same reaction in each source database:
- MetaCyc RXN-23764: [CorL polyketide synthase] intermediate VIII + malonyl-CoA + H+ => [CorL polyketide synthase] intermediate IX + coenzyme A + CO2
